Tridihexethyl iodide
KEGG compound C07862

## Properties
- Formula: C21H36NO. I
- Exact mass: 445.1842
- Mol weight: 445.4211

## Cross-references
- CAS: 125-99-5
- PubChem: 10064
- ChEBI: 9704
- NIKKAJI: J300.504F
